SNHG18 (Homo sapiens): relations recorded in Comparative Toxicogenomics Database

SNHG18 is affected by 17beta-estradiol [PMID 31614463]; Lactic Acid [PMID 30851411]; propofol [PMID 35238236].